ncam1a (ZFIN:ZDB-GENE-990415-31)
Organism: Danio rerio
Type: Gene Ontology causal activity model

Annotated activities:
- ncam1a acts causally upstream of or within posterior commissure morphogenesis [mutant phenotype: PMID 21890892]
- ncam1a has protein binding [physical interaction: PMID 18296487]